MNXR112894: R09471

Reaction: 6-hydroxypseudooxynicotine (MNXM1412) + 2 H2O (WATER) = methylamine (MNXM255) + 4-(6-hydroxypyridin-3-yl)-4-oxobutanoate (MNXM8191)
Not balanced or not checked.

The same reaction in each source database:
- KEGG R09471: 6-Hydroxypseudooxynicotine + 2 H2O <=> 6-Hydroxy-3-succinoylpyridine + Methylamine
- ModelSEED rxn16313 (R09471): 2 H2O + 6-Hydroxypseudooxynicotine = 5 H+ + Methanamine + 6-Hydroxy-3-succinoylpyridine
